EPOR: pathway-derived functional interactions
Reactome functional interaction network. Organism: Homo sapiens.

- EPOR acts on [activation, predicted] PTPN11.
- EPOR acts on [activation, same complex, same reaction, shared input] JAK2.
- EPOR acts on [activation, same complex, shared input] CRKL, GAB1, GRB2, PLCG1, SHC1, SOS1, STAT5A, STAT5B.
- EPOR acts on [activation, same complex] IRS2.
- EPOR acts on [activation] BTK, CBL, MAPK14, MAPK8, NFKB1, RAP1A, STAT1, TEC, VAV2.
- EPOR acts on [catalysis] HRAS, KRAS, NRAS.
- EPOR acts on and is inhibited (-) by [activation, inhibition] CDC25A, PTPN6.
- EPOR is functionally linked, without direction, to [same complex, same reaction, shared input] EPO, KIT, KITLG, LYN.
- EPOR is functionally linked, without direction, to [same complex, shared input] PIK3CA, PIK3CB, PIK3CD, PIK3CG, PIK3R1, PIK3R5, PLCG2, RAPGEF1, SOCS3, VAV1.
- EPOR is inhibited by (-) [inhibition] SH2B3.